Organism: Pseudomonas aeruginosa PAO1
Location: Outer Membrane
General function: transport
Specific function: transporter activity, drug transmembrane transporter activity

Protein: probable outer membrane protein precursor (opmD, PA4208)